Quinidine phenylethylbarbiturate
KEGG drug D08459
Also called: Quinidine 5-ethyl 5-phenyl barbiturate; Natisedine (TN)

Properties
- Formula: C20H24N2O2. C12H12N2O3
- Exact mass: 556.2686
- Mol weight: 556.65

Efficacy
- Antiarrhythmic, Antimalarial, Sodium channel blocker

Targets
- SCN1A
- SCN2A
- SCN3A
- SCN4A
- SCN5A
- SCN8A
- SCN9A
- SCN10A
- SCN11A

Pathways of the targets
- Adrenergic signaling in cardiomyocytes (hsa04261)
- Dopaminergic synapse (hsa04728)

Metabolism
- Enzyme: CYP3A4

Class
- Cardiovascular agent
- DG01653  Antiarrhythmics
- DG01652  Class I antiarrhythmic agent
- DG01649  Class Ia antiarrhythmic agent
- Metabolizing enzyme substrate
- DG01633  CYP3A/CYP3A4 substrate
- DG02913  CYP3A4 substrate

Classification
- Anatomical Therapeutic Chemical (ATC) classification > C CARDIOVASCULAR SYSTEM > C01 CARDIAC THERAPY > C01B ANTIARRHYTHMICS, CLASS I AND III > C01BA Antiarrhythmics, class Ia > C01BA01 Quinidine
- Drug groups > Cardiovascular agent > DG01653  Antiarrhythmics > DG01652  Class I antiarrhythmic agent > DG01649  Class Ia antiarrhythmic agent > DG00192  Quinidine
- Drug groups > Metabolizing enzyme substrate > DG01633  CYP3A/CYP3A4 substrate > DG02913  CYP3A4 substrate > DG00192  Quinidine
- Target-based classification of drugs > Ion channels > Voltage-gated ion channels > Sodium channels > SCN1A
- Target-based classification of drugs > Ion channels > Voltage-gated ion channels > Sodium channels > SCN2A
- Target-based classification of drugs > Ion channels > Voltage-gated ion channels > Sodium channels > SCN3A
- Target-based classification of drugs > Ion channels > Voltage-gated ion channels > Sodium channels > SCN4A
- Target-based classification of drugs > Ion channels > Voltage-gated ion channels > Sodium channels > SCN5A
- Target-based classification of drugs > Ion channels > Voltage-gated ion channels > Sodium channels > SCN8A
- Target-based classification of drugs > Ion channels > Voltage-gated ion channels > Sodium channels > SCN9A
- Target-based classification of drugs > Ion channels > Voltage-gated ion channels > Sodium channels > SCN10A
- Target-based classification of drugs > Ion channels > Voltage-gated ion channels > Sodium channels > SCN11A
- Drug metabolizing enzymes and transporters [br08309.html] > Drug metabolizing enzymes

Comment
- ATC code: C01BA01
- Chemical structure group: DG00192
- Product (DG00192): D00642<US> D02272<JP/US>

Cross-references
- CAS: 1400-48-2
- PubChem: 96025145
- LigandBox: D08459
